Pathway figure: Two different views of transport
Paper: EmrE reminds us to expect the unexpected in membrane transport. Michael Grabe, et al. J Gen Physiol. 2020 Jan 6;152(1):e201912467. PMC7034101, Figure 1

Caption: Two different views of transport. (A) Original model of phosphate exchange proposed by Peter Mitchell in the 1950s (). The transporter (dark hash marks) alternates between outward- and inward-facing transitions with phosphate being delivered along the vertical transition on the right and the protein resetting along the left vertical transition. The reaction can only occur in a single file manner along this linear, closed pathway. In this drawing, the transporter creates an internal bond with itself (white rectangle) to satisfy the lack of the bound substrate, but the possibility of an effluxed substrate on the resetting step is mentioned in the paper making the model valid as an antiporter. (B) Free-exchange model of EmrE transport proposed by the Henzler-Wildman laboratory. EmrE is suggested to adopt many more states than the exchanger in A, and these states are more highly connected. Hence, there is not just one linear reaction path through this state space, but instead, many reaction cycles exist with different stoichiometries and varying amounts of “leak.” The red circle is a proton, and the green hexagon is a drug molecule. EmrE is denoted by Eext (external facing) or Eint (internal facing). The symbols E, ED, EHD, EH, and EHH denote EmrE only, drug bound, drug bound with a single proton, and single- and double-bound proton states, respectively.
